cimaterol
Homo sapiens, Comparative Toxicogenomics Database, MeSH C047411

Cimaterol results in increased activity of protein:
- ADRB2 (PMID 34601065)

Interactions in context:
- ICI 118551 inhibits the reaction [cimaterol results in increased activity of ADRB2 protein] (PMID 34601065)

Effects on cell and tissue processes:
- [cimaterol results in increased activity of ADRB2 protein] which results in increased positive regulation of CREB transcription factor activity, in HEK293 Cells (PMID 34601065)
- ICI 118551 inhibits the reaction [[cimaterol results in increased activity of ADRB2 protein] which results in increased positive regulation of CREB transcription factor activity], in HEK293 Cells (PMID 34601065)
